Sox9: innate immunity interactions
Curated in InnateDB. Organism: Mus musculus.

- Sox9 physically associates with Catsper1 promoter (physical association; Catsper1 DNA). chromatin immunoprecipitation assay, testis, PMID 25101494